MNXR156879: Exchange of Leutyrtyr

Reaction: Leucyl-Tyrosyl-Tyrosine (MNXM744772) [side 1] = Leucyl-Tyrosyl-Tyrosine (MNXM744772) [side 2]
Mass and charge balanced. Transport between compartments.
Compounds:
- Leucyl-Tyrosyl-Tyrosine (MNXM744772; biggM:leutyrtyr), C24H31N3O6, charge 0, SMILES CC(C)C[C@@H](N)C(=O)N[C@@H](CC1=CC=C(O)C=C1)C(=O)N[C@H](CC1=CC=C(O)C=C1)C(=O)O

The same reaction in each source database:
- BiGG EX_leutyrtyr_e (Exchange of Leutyrtyr): Leucyl-Tyrosyl-Tyrosine [model boundary] = Leucyl-Tyrosyl-Tyrosine [extracellular]
